Leptin and adiponectin in health and disease
Obesity, overweight and breast cancer: new clinical data and implications for practice. Laura García-Estévez, et al. Front Oncol. 2025;15(NA). PMC11983443, F1

The role of leptin and adiponectin in health and disease. In a simplified manner, the figure demonstrates the antagonistic effect of adiponectin and leptin on inflammation and the different signaling pathways related to proliferation and survival. ACC, Acetyl-CoA carboxylase; AMP, activated protein kinase; JAK2/STAT3, Janus kinase2 / signal transducer and activator of transcription3 signalling pathway; MAPK, mitogen-activated protein kinase; mTOR, mammalian target of rapamycin; PI3K, phosphatidylinositol3-kinase; S6K, ribosomal protein 86 kinase

Automatic matches of the figure's words to Homo sapiens gene names (unchecked): MTOR, STAT3, JAK2, CD4, TH
